Organism: Homo sapiens
Source: CORUM
Cell line: HaCaT cells
Purification: molecular sieving
Reference: PMID 21737330

Subunits (5):
- CASP10 (caspase 10): Caspase-10
- CASP8 (caspase 8): Caspase-8
- CFLAR (CASP8 and FADD like apoptosis regulator): CASP8 and FADD-like apoptosis regulator
- FADD (Fas associated via death domain): FAS-associated death domain protein
- RIPK1 (receptor interacting serine/threonine kinase 1): Receptor-interacting serine/threonine-protein kinase 1

Complex: CASP8-CASP10-FADD-FLIP(S)-RIPK1 complex
Loss of cIAPs promotes the spontaneous formation of an intracellular platform that activates either apoptosis or necroptosis. This 2 MDa intracellular complex that was designated ‘‘Ripoptosome’’ is necessary but not sufficient for cell death. When cIAPs are absent, caspase activity is the ‘‘rheostat’’ that is controlled by cFLIP isoforms in the Ripoptosome and decides if cell death occurs by RIP3-dependent necroptosis or caspase-dependent apoptosis. FLIP-S (O15519-2) is a splice variant of CFLAR.cFLIP(L) prevents Ripoptosome formation, whereas, intriguingly, cFLIP(S) promotes Ripoptosome assembly.
Synonyms: Ripoptosome
Functions: apoptotic process
